EC 1.14.19.52: camalexin synthase (BRENDA)
Synonyms: bifunctional dihydrocamalexate synthase/camalexin synthase, CYP71B15, CYP71B15/PAD3, PAD3

Protein:
- CYP71B15 (Q9LW27); Arabidopsis thaliana [Glawischnig 2006, Saga 2012, Nafisi 2007, Boettcher 2009]
- CYP71B15 (Q9LW27) (ecotype Col-0); Arabidopsis thaliana [Su 2011, Schuhegger 2006, Beets 2012]
- CYP71B15 (Q9LW27) (ecotype Columbia-0); Arabidopsis thaliana [Frerigmann 2015]
- CYP71B15 (Q9LW27) (ecotypes Col-0, Oy-0 and Ben); Arabidopsis thaliana [Schuhegger 2007]

Natural substrates and products:
- 2-(L-cystein-S-yl)-2-(1H-indol-3-yl)acetonitrile + [reduced NADPH-hemoprotein reductase] + O2 -> camalexin + hydrogen cyanide + CO2 + [oxidized NADPH-hemoprotein reductase] + H2O; Arabidopsis thaliana [Glawischnig 2006, Frerigmann 2015, Schuhegger 2007, Saga 2012, Nafisi 2007, Boettcher 2009, Su 2011, Schuhegger 2006, Beets 2012]

Cofactors:
- NADPH; Arabidopsis thaliana [Boettcher 2009, Schuhegger 2006]

KM:
- 0.027 mM for 2-(L-cystein-S-yl)-2-(1H-indol-3-yl)acetonitrile (pH and temperature not specified in the publication); Arabidopsis thaliana [Glawischnig 2006]
- 0.0292 mM for 2-(L-cystein-S-yl)-2-(1H-indol-3-yl)acetonitrile (pH and temperature not specified in the publication); Arabidopsis thaliana [Boettcher 2009]

Function:
- metabolism (the enzyme catalyses the final step in camalexin biosynthesis); Arabidopsis thaliana [Glawischnig 2006]
- metabolism (the enzyme catalyzes the final step in camalexin biosynthesis); Arabidopsis thaliana [Schuhegger 2006]

Expression:
- up-regulated (enzyme expression is induced after infection with Pseudomonas syringae pv. tomato); Arabidopsis thaliana [Saga 2012]
- up-regulated (enzyme expression is induced after wounding); Arabidopsis thaliana [Frerigmann 2015]
- up-regulated (enzyme expression is upregulated 12 h after treatment with lipopolysaccharides); Arabidopsis thaliana [Beets 2012]
- up-regulated (the enzyme expression is induced 35fold after pathogen infection with Alternaria alternata); Arabidopsis thaliana [Schuhegger 2007]

Localisation:
- microsome; Arabidopsis thaliana [Glawischnig 2006]

Source tissue:
- leaf; Arabidopsis thaliana [Glawischnig 2006, Frerigmann 2015, Schuhegger 2007, Saga 2012, Boettcher 2009, Su 2011, Schuhegger 2006, Beets 2012]

Cloning:
- expressed in Saccharomyces cerevisiae strain WAT11; Arabidopsis thaliana [Boettcher 2009]
- expressed in Saccharomyces cerevisiae WAT11 cells; Arabidopsis thaliana [Schuhegger 2006]

Names used:
- CYP71B15; Arabidopsis thaliana [Glawischnig 2006, Schuhegger 2007, Saga 2012, Nafisi 2007, Boettcher 2009, Su 2011, Schuhegger 2006, Beets 2012]
- CYP71B15/PAD3; Arabidopsis thaliana [Frerigmann 2015]
- PAD3; Arabidopsis thaliana [Glawischnig 2006, Schuhegger 2007, Saga 2012, Nafisi 2007, Su 2011, Schuhegger 2006]
- PAD3 (phytoalexin deficient3); Arabidopsis thaliana [Boettcher 2009]

References:
[Glawischnig 2006] Glawischnig, E. The role of cytochrome P450 enzymes in the biosynthesis of camalexin (2006), Biochem. Soc. Trans., 34, 1206-1208 .
[Frerigmann 2015] Frerigmann, H.; Glawischnig, E.; Gigolashvili, T. The role of MYB34, MYB51 and MYB122 in the regulation of camalexin biosynthesis in Arabidopsis thaliana (2015), Front. Plant Sci., 6, 654 .
[Schuhegger 2007] Schuhegger, R.; Rauhut, T.; Glawischnig, E. Regulatory variability of camalexin biosynthesis (2007), J. Plant Physiol., 164, 636-644 .
[Saga 2012] Saga, H.; Ogawa, T.; Kai, K.; Suzuki, H.; Ogata, Y.; Sakurai, N.; Shibata, D.; Ohta, D. Identification and characterization of ANAC042, a transcription factor family gene involved in the regulation of camalexin biosynthesis in Arabidopsis (2012), Mol. Plant Microbe Interact., 25, 684-696 .
[Nafisi 2007] Nafisi, M.; Goregaoker, S.; Botanga, C.J.; Glawischnig, E.; Olsen, C.E.; Halkier, B.A.; Glazebrook, J. Arabidopsis cytochrome P450 monooxygenase 71A13 catalyzes the conversion of indole-3-acetaldoxime in camalexin synthesis (2007), Plant Cell, 19, 2039-2052 .
[Boettcher 2009] Boettcher, C.; Westphal, L.; Schmotz, C.; Prade, E.; Scheel, D.; Glawischnig, E. The multifunctional enzyme CYP71B15 (phytoalexin deficient3) converts cysteine-indole-3-acetonitrile to camalexin in the indole-3-acetonitrile metabolic network of Arabidopsis thaliana (2009), Plant Cell, 21, 1830-1845 .
[Su 2011] Su, T.; Xu, J.; Li, Y.; Lei, L.; Zhao, L.; Yang, H.; Feng, J.; Liu, G.; Ren, D. Glutathione-indole-3-acetonitrile is required for camalexin biosynthesis in Arabidopsis thaliana (2011), Plant Cell, 23, 364-380 .
[Schuhegger 2006] Schuhegger, R.; Nafisi, M.; Mansourova, M.; Petersen, B.L.; Olsen, C.E.; Svatos, A.; Halkier, B.A.; Glawischnig, E. CYP71B15 (PAD3) catalyzes the final step in camalexin biosynthesis (2006), Plant Physiol., 141, 1248-1254 .
[Beets 2012] Beets, C.A.; Huang, J.C.; Madala, N.E.; Dubery, I. Activation of camalexin biosynthesis in Arabidopsis thaliana in response to perception of bacterial lipopolysaccharides a gene-to-metabolite study (2012), Planta, 236, 261-272 .